Flavonoid metabolism in Actinidia chinensis var. chinensis (Chinese soft-hair kiwi)

Class: Flavonoid metabolism

Member: Flavonol 3-O-glucosyltransferase F3GT2, gene F3GT2, UniProt A0A2R6P624, EC 2.4.1.91
  a flavonol + UDP-alpha-D-glucose => a flavonol 3-O-beta-D-glucoside + UDP + H(+) [RHEA:22300] PMID:21175894
  Function: Catalyzes the glucosylation of quercetin (PubMed:21175894). Preferentially uses UDP-glucose as sugar donor, but is also able to use UDP-gal and UDP-xyl (PubMed:21175894). Is probably not required for the accumulation of anthocyanin in red-fleshed kiwifruit varieties (PubMed:21175894).
  Evidence for the pathway: curator inference
